Dnai2 (MGI:MGI:2685574)
Organism: Mus musculus
Type: Gene Ontology causal activity model

Annotated activities:
- Dnai2 has microtubule motor activity [GO_REF:0000008]
- Dnai2 acts causally upstream of or within cilium assembly [GO_REF:0000008]
- Dnai2 has protein binding; input Dnai1 [PMID 29916806]
- Dnai2 has protein binding; input Dnah5 [PMID 29916806]
- Dnai2 has protein binding; input Dnaaf6rt [PMID 24421334]
Other statements:
- Dnai2 (located in 9+2 motile cilium (part of lateral ventricle; part of ependymal cell)) [PMID 23525783]
- Dnai2 (located in 9+2 motile cilium (part of trachea epithelium; part of multiciliated epithelial cell)) [PMID 23525783]
- Dnai2 (located in axoneme) [PMID 29916806]
- Dnai2 (located in cilium) [PMID 29916806]
- Dnai2 (located in cytoplasm) [PMID 29916806]
- Dnai2 (located in external side of plasma membrane (part of secondary oocyte)) [PMID 18547164]
- Dnai2 (part of axonemal dynein complex) [GO_REF:0000008]